A drug

[Properties]
- Formula: C26H21N3O
- Exact mass: 391.1685
- Mol weight: 391.46

[Efficacy]
- Dementia therapeutic agent

Name of this drug: Linopirdine (USAN/INN)
KEGG drug D04741

[Classification]
- Anatomical Therapeutic Chemical (ATC) classification > N NERVOUS SYSTEM > N06 PSYCHOANALEPTICS > N06B PSYCHOSTIMULANTS, AGENTS USED FOR ADHD AND NOOTROPICS > N06BX Other psychostimulants and nootropics > N06BX09 Linopirdine

[Comment]
- Alzheimer's disease treatment (cognition enhancer)
- Same as: C13780
- ATC code: N06BX09

[Cross-references]
- CAS: 105431-72-9
- PubChem: 47206562
- ChEBI: 34823
- PDB-CCD: FCC[PDBj]
- LigandBox: D04741
- J-GLOBAL: J399.573I
